Type: protein
Organism: Homo sapiens

Targets:
[this protein] up-regulates BMPR1A by binding. PMID 16049014
[this protein] up-regulates BMPR1A/1B/2 (complex) by binding. PMID 16049014
[this protein] up-regulates BMPR2 by binding; target in BMPR1A/1B/2. PMID 16049014

Regulator: GDF6
Identifier: Q6KF10
Protein name: Growth/differentiation factor 6